Organism: Homo sapiens

Regulation collected from pathway and interaction resources:
1. AR (Androgen receptor) regulates transcription of [this gene product] [HTRIdb; PMID 20610535]
2. hsa-miR-330-5p targets the mRNA of [this gene product] [miRTarBase; PMID 32010565]
3. hsa-miR-454-3p;hsa-miR-454 targets the mRNA of [this gene product] [miRTarBase; PMID 32972302]
4. hsa-miR-454-5p;hsa-miR-454* targets the mRNA of [this gene product] [miRTarBase; PMID 32972302]

Intercellular roles and location: intracellular

Target: FAM83A
Identifier: Q86UY5
Protein name: Scaffolding CK1 anchoring protein A